Elucidating the role of metal ions in carbonic anhydrase catalysis
Elucidating the role of metal ions in carbonic anhydrase catalysis. Jin Kyun Kim, et al. Nat Commun. 2020;11:4557. PMC7486293, F7

In Co-CA II, CO2 binding and the catalytic conversion of CO2 to HCO3− occur in the same way as in the Zn-CA II with tetrahedral geometry. However, the HCO3− displacement and proton transfer process are significantly altered due to the coordination expansion to octahedral geometry during catalysis. This octahedral coordination allows bidentate binding mode of HCO3− and reorganization of negative charge of HCO3− toward Co2+ ion, allowing stronger HCO3− binding to metal ion. To dissociate the product, proton transfer first occurs via an altered pathway (possibly, WCo,octa → W2 → His64) and WCo,octa is converted into the hydroxyl ion. This negatively charged hydroxyl ion then pushes away the bound product, and the tetrahedral coordination is restored for the next catalytic cycle.

Automatic matches of the figure's words to Homo sapiens gene names (unchecked): THRA, THRB, AKR1B10, MLH1, TCF23
